One subsystem of Ankrah2021 - Genome scale metabolic model of Drosophila gut microbe Acetobacter pomorum (BioModels MODEL2002040003), a genome-scale metabolic model of Acetobacter pomorum: 4 reactions and 9 genes.

1. Acetyl-CoA carboxylase, EC 6.4.1.2
   Acetyl-CoA + ATP + Bicarbonate → ADP + H+ + Malonyl-CoA + Phosphate  (cytoplasm)
   Genes: ApDm4_2524 and ApDm4_1968 and ApDm4_1394 and ApDm4_1395

2. Malonyl-CoA-ACP transacylase, EC 2.3.1.39
   acyl carrier protein + Malonyl-CoA ⇌ Coenzyme A + Malonyl-[acyl-carrier protein]  (cytoplasm)
   Genes: ApDm4_0255 or ApDm4_1274 or ApDm4_0641

3. Beta-ketoacyl-ACP synthase, EC 2.3.1.41
   Acetyl-ACP + H+ + Malonyl-[acyl-carrier protein] → acyl carrier protein + Acetoacetyl-ACP + CO2  (cytoplasm)
   Genes: ApDm4_0082 and ApDm4_0645

4. Acetyl-CoA ACP transacylase, EC 2.3.1.38
   acyl carrier protein + Acetyl-CoA ⇌ Acetyl-ACP + Coenzyme A  (cytoplasm)
   Genes: ApDm4_0082 and ApDm4_0645

Subsystem: Fatty Acid Biosynthesis Initiation